Organism: Homo sapiens

Ligands in cell-cell communication lists:
CD6 (T-cell differentiation antigen CD6): listed by Cellinker (via LIANA)
MMP1 (Interstitial collagenase): listed by Cellinker (via LIANA)

Receptor: HBEGF
Protein name: Proheparin-binding EGF-like growth factor